EC 2.7.8.3: ceramide cholinephosphotransferase (BRENDA)
KEGG pathways: Sphingolipid metabolism

Protein:
- Sprague-Dawley; Rattus norvegicus Sprague-Dawley [Nikolova-Karakashian 1997]
- chicken; Gallus gallus [Sribney 1958, Kennedy 1962]
- guinea pig; Cavia porcellus [Sribney 1958]
- hamster, BHK 21 baby hamster kidney cells, ATCC CCL10; Mesocricetus auratus [Voelker 1982]
- mouse; Mus musculus [Marggraf 1974]
- pig; Sus scrofa [Sribney 1958]
- rat; Rattus norvegicus [Sribney 1958, Stoffel 1980a, Stoffel 1980b, Voelker 1982]
- rat; Sprague-Dawley; Rattus norvegicus [Nikolova-Karakashian 1997]

Natural substrates and products:
- cytidine diphosphate choline + N-acyl-threo-trans-sphingosine -> CMP + sphingomyelin; Gallus gallus, Rattus norvegicus, Mesocricetus auratus [Sribney 1958, Kennedy 1962, Voelker 1982]
- cytidine diphosphate choline + N-acyl-threo-trans-sphingosine -> CMP + sphingomyelin (biosynthetic pathway of sphingomyelin); Rattus norvegicus, Rattus norvegicus Sprague-Dawley [Stoffel 1980b, Nikolova-Karakashian 1997]
- cytidine diphosphate choline + N-acyl-threo-trans-sphingosine -> CMP + sphingomyelin (in vivo the proximal donor of the phosphocholine moiety of sphingomyelin is not CDPcholine but most probably phosphatidylcholine); Rattus norvegicus [Voelker 1982]
- cytidine diphosphate choline + N-acyl-threo-trans-sphingosine -> CMP + sphingomyelin (sphingomyelin is synthesized predominantly via direct transfer of the phosphorylcholine group from phosphatidylcholine, synthesis of sphingomyelin by the action of CDPcholine:ceramide cholinephosphotransferase occurs only to an extent of 2% in vivo); Mus musculus [Marggraf 1974]
- cytidine diphosphate choline + N-acyl-threo-trans-sphingosine -> CMP + sphingomyelin (sphingomyelin metabolism); Rattus norvegicus, Rattus norvegicus Sprague-Dawley [Nikolova-Karakashian 1997]

Substrates and products:
- highly specific for CDP-choline, active with ceramides containing isomers of sphingosine with the threo configuration of the substituents at carbons 2 and 3, and with trans double bond or triple bond at carbon 4, much less active if the sphingosine moiety has the erythro configuration or a cis double bond; Gallus gallus [Kennedy 1962]
- highly specific for CDP-choline, little or no reaction with N-acetyl-DL-threo-dihydrosphingosine and N-acetylphytosphingosine, synthetically prepared UDP-choline, ADP-choline, and GDP-choline shows no detectable activity; Gallus gallus [Sribney 1958]
- cytidine diphosphate choline + ceramide -> CMP + sphingomyelin; Gallus gallus, Rattus norvegicus [Sribney 1958, Stoffel 1980a]
- cytidine diphosphate choline + N-acetyl-DL-threo-1,3-dihydroxy-2-amino-octadecyne -> CMP + sphingomyelin; Gallus gallus [Sribney 1958]
- cytidine diphosphate choline + N-acetyl-DL-threo-trans-sphingosine -> CMP + sphingomyelin; Gallus gallus, Rattus norvegicus, Mus musculus, Mesocricetus auratus, Rattus norvegicus Sprague-Dawley [Sribney 1958, Kennedy 1962, Marggraf 1974, Stoffel 1980b, Voelker 1982, Nikolova-Karakashian 1997]
- cytidine diphosphate choline + N-octanoyl-DL-threo-1,3-dihydroxy-2-amino-octadecyne -> CMP + sphingomyelin; Gallus gallus [Sribney 1958]

Metals and ions:
- Mg2+ (activates to a lesser extent than Mn2+); Gallus gallus [Kennedy 1962]
- Mn2+ (required for optimum activity); Gallus gallus [Kennedy 1962]

Inhibitors (-):
- Ba2+; Gallus gallus [Kennedy 1962]
- Ca2+; Gallus gallus [Kennedy 1962]

Localisation:
- Golgi apparatus; Rattus norvegicus [Nikolova-Karakashian 1997]
- microsome; Gallus gallus, Rattus norvegicus [Kennedy 1962, Stoffel 1980a, Nikolova-Karakashian 1997]
- mitochondrion; Gallus gallus, Rattus norvegicus [Kennedy 1962, Stoffel 1980b]
- plasma membrane; Rattus norvegicus [Voelker 1982, Nikolova-Karakashian 1997]

Source tissue:
- brain; Rattus norvegicus [Sribney 1958, Stoffel 1980b]
- fibroblast; Mus musculus [Marggraf 1974]
- kidney; Rattus norvegicus [Sribney 1958, Voelker 1982]
- kidney (BHK 21 baby hamster kidney cells, ATCC CCL10); Mesocricetus auratus [Voelker 1982]
- liver; Gallus gallus, Cavia porcellus, Rattus norvegicus, Sus scrofa [Sribney 1958, Kennedy 1962, Stoffel 1980a, Stoffel 1980b, Voelker 1982, Nikolova-Karakashian 1997]
- spleen; Rattus norvegicus [Sribney 1958]

pH optimum:
- 7-7.5; Rattus norvegicus, Mesocricetus auratus [Voelker 1982]
- 7.5; Rattus norvegicus [Stoffel 1980a]
- 7.5-8; Gallus gallus [Sribney 1958]
- 7.8; Gallus gallus [Kennedy 1962]

pH range:
- 7-8.5 (about 50% of activity maximum at pH 7.0, about 45% of activity maximum at pH 8.5); Gallus gallus [Sribney 1958]

Temperature optimum:
- 45 °C; Gallus gallus [Sribney 1958]

Temperature range:
- 25-55 °C (about 60% of activity maximum at 25°C, about 70% of activity maximum at 55°C); Gallus gallus [Sribney 1958]

Names used:
- CDPcholine:ceramide cholinephosphotransferase; Mus musculus [Marggraf 1974]
- PC:ceramide cholinephosphotransferase; Rattus norvegicus [Nikolova-Karakashian 1997]
- phosphatidylcholine:ceramide phosphocholinetransferase; Rattus norvegicus [Voelker 1982]

References:
[Sribney 1958] Sribney, M.; Kennedy, E.P. The enzymatic synthesis of sphingomyelin (1958), J. Biol. Chem., 233, 1315-1322.
[Kennedy 1962] Kennedy, E.P. Phosphorylcholine-ceramide transferase (1962), Methods Enzymol., 5, 486-488.
[Marggraf 1974] Marggraf, W.D.; Anderer, F.A. Alternative pathways in the biosynthesis of sphingomyelin and the role of phosphatidylcholine, CDPcholine and phosphorylcholine as precursors (1974), Hoppe-Seyler's Z. Physiol. Chem., 355, 803-810.
[Stoffel 1980a] Stoffel, W.; Melzner, I. Studies in vitro on the biosynthesis of ceramide and sphingomyelin. A reevaluation of proposed pathways (1980), Hoppe-Seyler's Z. Physiol. Chem., 361, 755-771.
[Stoffel 1980b] Stoffel, W.; Krueger, E.; Melzner, I. Studies on the biosynthesis of ceramide. Does the reversed ceramidase reaction yield ceramides? (1980), Hoppe-Seyler's Z. Physiol. Chem., 361, 773-779.
[Voelker 1982] Voelker, D.R.; Kennedy, E.P. Cellular and enzymic synthesis of sphingomyelin (1982), Biochemistry, 21, 2753-2759.
[Nikolova-Karakashian 1997] Nikolova-Karakashian, M.N.; Russell, R.W.; Booth, R.A.; Jenden, D.J.; Merrill, A.H., Jr. Sphingomyelin metabolism in rat liver after chronic dietary replacement of choline by N-aminodeanol (1997), J. Lipid Res., 38, 1764-1770.